Text mining of the figure suggests these Homo sapiens genes: ATM, RIF1, BRCA1

Caption: Role of 53BP1 during the cell cycle. 53BP1 mediates the recruitment of factors in the cell cycle G1 phase that play a role in NHEJ, V(D)J and CSR. During S phase after exposure to DNA damaging agents, ATM/MOF-dependent phosphorylated 53BP1 interacts with RIF1, which is critical for intra-S-phase checkpoint activation. Release of 53BP1 from DNA DSB sites allows BRCA1 during S/G2 phase recruitment of the HR-related proteins required for DNA end resection.
Paper: Role of 53BP1 in the Regulation of DNA Double-Strand Break Repair Pathway Choice. Arun Gupta, et al. Radiat Res. ;181(1):1-8. PMC4133096, F2
Pathway figure: Role of 53BP1 during the cell cycle
